Lgi4 (MGI:MGI:2180197)
Organism: Mus musculus
Type: Gene Ontology causal activity model

Annotated activities:
- Lgi4 acts causally upstream of or within gliogenesis (occurs in dorsal root ganglion) [mutant phenotype: PMID 21068328]
- Lgi4 acts causally upstream of or within gliogenesis (occurs in enteric nervous system) [genetic interaction, mutant phenotype: PMID 21068328]
- Lgi4 acts causally upstream of or within glial cell proliferation (occurs in dorsal root ganglion) [direct assay: PMID 21068328]
- Lgi4 acts causally upstream of or within neuron maturation [mutant phenotype: PMID 15282162]
- Lgi4 acts causally upstream of or within glial cell proliferation (occurs in enteric nervous system) [direct assay: PMID 21068328]
- Lgi4 acts causally upstream of or within myelination in peripheral nervous system (occurs in sciatic nerve) [mutant phenotype: PMID 9671673]
- Lgi4 acts causally upstream of or within myelination [mutant phenotype: PMID 15282162]
- Lgi4 acts causally upstream of or within glial cell proliferation (occurs in sympathetic ganglion) [direct assay: PMID 21068328]
- Lgi4 acts causally upstream of or within myelination in peripheral nervous system [mutant phenotype: PMID 21068328]
- Lgi4 acts causally upstream of or within Schwann cell development [mutant phenotype: PMID 21068328]
- Lgi4 acts causally upstream of or within gliogenesis (occurs in sympathetic ganglion) [mutant phenotype: PMID 21068328]
- Lgi4 acts causally upstream of or within adult locomotory behavior [mutant phenotype: PMID 1652607]
- Lgi4 acts causally upstream of or within glial cell development (occurs in dorsal root ganglion; results in development of perineuronal satellite cell) [mutant phenotype: PMID 21068328]
- Lgi4 acts causally upstream of or within gliogenesis (occurs in myenteric nerve plexus) [mutant phenotype: PMID 21068328]
- Lgi4 has protein binding; input Adam11 [physical interaction: PMID 21068328]
- Lgi4 has protein binding; input Adam23 [physical interaction: PMID 21068328]
- Lgi4 has protein binding; input Adam22 [physical interaction: PMID 20220021]
Other statements:
- Lgi4 (located in extracellular region) [direct assay: PMID 16341215]